One subsystem of OptFlux repository model iCyh755, a genome-scale metabolic model of an organism that the file does not name: 2 reactions and 1 gene.
The model file names no subsystems; reactions are grouped by the subsystem or pathway that their identifiers have in BiGG, VMH, KEGG or MetaCyc, so a group may be only a fragment of its pathway.

reaction | equation | compartment | EC | gene rule | PMID
squalene mutase (cyclizing) | Supraene → Diploptene | cytosol | 5.4.99.17 | Cyan8802_3254 | -
squalene mutase (cyclizing) | H2O + Supraene → 22-Hopanol | cytosol | 5.4.99.17 | Cyan8802_3254 | -

Subsystem: Sesquiterpenoid and triterpenoid biosynthesis